Reaction: UMP (MNXM1104823) + 2 H(+) (MNXM1) + a 6-(D-glucose-1-phospho)-D-mannosyl-[protein] (MNXM736163) = UDP-alpha-D-glucose (MNXM1364019) + b-D-mannosyl-R (MNXM491699)
Mass and charge balanced.
Compounds:
- UMP (MNXM1104823; chebi:57865), C9H11N2O9P, charge -2, SMILES O=C1C=CN([C@@H]2O[C@H](COP(=O)([O-])[O-])[C@@H](O)[C@H]2O)C(=O)N1
- H(+) (MNXM1; mnx:PROTON), H, charge 1, SMILES [H+]
- a 6-(D-glucose-1-phospho)-D-mannosyl-[protein] (MNXM736163; metacycM:CPD-8559), C15H24NO15P*3, charge -1, SMILES [*]N[C@H](C([*])=O)C([*])O[C@@H]1O[C@H](COP(=O)([O-])O[C@@H]2O[C@H](CO)[C@@H](O)[C@H](O)[C@H]2O)[C@@H](O)[C@H](O)[C@@H]1O
- UDP-alpha-D-glucose (MNXM1364019; chebi:58885), C15H22N2O17P2, charge -2, SMILES O=C1C=CN([C@@H]2O[C@H](COP(=O)([O-])OP(=O)([O-])O[C@H]3O[C@H](CO)[C@@H](O)[C@H](O)[C@H]3O)[C@@H](O)[C@H]2O)C(=O)N1
- b-D-mannosyl-R (MNXM491699; seedM:cpd28377), C9H15NO7*3, charge 1, SMILES [*][NH2+][C@H](C([*])=O)C([*])O[C@@H]1O[C@H](CO)[C@@H](O)[C@H](O)[C@@H]1O

The same reaction in each source database:
- ModelSEED: UDP-glucose + b-D-mannosyl-R = H+ + UMP + Glycoprotein 6-(D-glucose-1-phospho)-D-mannose

Names: UDP-glucose--glycoprotein glucose phosphotransferase
EC numbers: 2.7.8.19 (UDP-glucose--glycoprotein glucose phosphotransferase)
Source identifiers: ModelSEED rxn42135
MetaNetX MNXR184438
